SynGO synapse annotation of Rplp1
Organism: Mus musculus
Type: Gene Ontology causal activity model
Rationale: 14/5/2018 Pim rule: NAS_CPLX_1 rationale: Polyribosomes are present in dendritic spines (PMID:12165474, electron microscopy). RLA1 is a generally accepted constituent of the ribosome. No functions of RLA1 are known independent from the ribosomal complex. Inference to term 'ribosome (GO:0005840)' part_of 'postsynapse (GO:0098794)' is trivial. C_ref CC: PMID:12165474 (dendritic spine head) P_inf CC: SynGO ID #3174 P_inf CC additional: - Biesemann et al.(2014), PMID:24413018, TableS1, prep:synapse - Distler et al.(2014), PMID:25211037, Table S1, prep:synapse Complex membership: RLA1 protein is a fixed member of the 60S ribosomal subunit complex. - Shown in crystal structure (PMID:28138070, see Fig.1, name: P1) - GO annotations to 'structural constituent of ribosome' (ISO and IEA). Experimental description: "In-depth protein profiling of the postsynaptic density from mouse hippocampus using data-independent acquisition proteomics."

Annotated activities:
1. activity of Rplp1 [PMID 25211037]
   occurs in: ribosome (part of postsynapse) [PMID 25211037]

Gene products: Rplp1